hsa-miR-1227-3p
Mus musculus, miRTarBase

Content: experimentally tested microRNA to target interactions; genes are those of the organism named

Weak evidence from HITS-CLIP聽, PMID 24038734 (1):
- Srsf1 (serine and arginine-rich splicing factor 1)
